Phospho-regulation of Rod1 function in mating pathway desensitization
Differential Phosphorylation Provides a Switch to Control How α-Arrestin Rod1 Down-regulates Mating Pheromone Response in Saccharomyces cerevisiae. Christopher G. Alvaro, et al. Genetics. 2016 May;203(1):299-317. PMC4858781, F6

Phospho-regulation of Rod1 function in mating pathway desensitization. Under normal growth conditions, Rod1 is phosphorylated at multiple sites that do not prevent its interaction with Rsp5, but do prevent its productive association with Ste2. Conditions that activate the phosphoprotein phosphatase calcineurin, or that diminish the activities of the protein kinases Snf1 and Ypk1, or both, permit Rod1-receptor association, promoting the Rsp5-dependent ubiquitinylation and clathrin-mediated endocytosis of Ste2. When phosphorylation of Rod1 at its Snf1 and Ypk1 sites is blocked, the only way it can be removed from the receptor is via its own Rsp5- and ubiquitin-dependent and proteasome-mediated destruction. When Rod1 cannot be phosphorylated at its Snf1 and Ypk1 sites and its V/PPxY are mutated (preventing Rsp5 recruitment), Rod1 remains bound to Ste2, blocking the ability of the receptor to stimulate its cognate G-protein and thereby potently squelching mating pheromone-evoked growth arrest.
